Target: MAPKBP1
Organism: Homo sapiens
Identifier: O60336
Protein name: Mitogen-activated protein kinase-binding protein 1

Regulation collected from pathway and interaction resources:
MAPK8 (Mitogen-activated protein kinase 8) acts on MAPKBP1 [ELM, HPRD, PhosphoPoint; PMID 26538579, 10471813]
MAPK10 (Mitogen-activated protein kinase 10) acts on MAPKBP1 [HPRD, PhosphoPoint; PMID 10471813]
MAPK9 (Mitogen-activated protein kinase 9) acts on MAPKBP1 [HPRD, PhosphoPoint; PMID 10471813]
AR (Androgen receptor) regulates transcription of MAPKBP1 [HTRIdb; PMID 20610535]
FOXP3 (Forkhead box protein P3) regulates transcription of MAPKBP1 [HTRIdb; PMID 20554955]
Binding partners, no direction known: ADAMTSL4 [HuRI, IntAct; PMID 25416956, 32296183]; APTX [HPRD, SPIKE; PMID 16713569, 17145710]; GLRX3 [HuRI, IntAct; PMID 25416956, 32296183]; KRT31 [HuRI, IntAct; PMID 25416956, 32296183]; KRTAP10-7 [HuRI, IntAct; PMID 25416956, 32296183]; KRTAP10-8 [HuRI, IntAct; PMID 25416956, 32296183]; KRTAP4-12 [HuRI, IntAct; PMID 25416956, 32296183]; KRTAP5-9 [HuRI, IntAct; PMID 25416956, 32296183]; MDFI [HuRI, IntAct; PMID 25416956, 32296183]

Intercellular roles and location: intracellular